Ortholog: protein phosphatase 1L
KEGG ortholog K17506
Symbol: PPM1L, PP2CE
EC: 3.1.3.16

Functional classification
  KEGG Orthology (KO) > Brite Hierarchies > Protein families: metabolism > Protein phosphatases and associated proteins
  Enzymes > 3. Hydrolases > 3.1  Acting on ester bonds > 3.1.3  Phosphoric-monoester hydrolases > 3.1.3.16  protein-serine/threonine phosphatase
  Protein phosphatases and associated proteins > Protein serine/threonine phosphatases > Mg2+- or Mn2+- dependent protein phosphatases (PPMs) > PPM1 phosphatases (PP2C)

Genes in model organisms
  Homo sapiens (human): PPM1L
  Mus musculus (house mouse): Ppm1l
  Drosophila melanogaster (fruit fly): CG7115
  Arabidopsis thaliana (thale cress): PAPP2C, AT1G34750, AT1G43900, AT1G78200, PIA1, AT3G15260, AT4G28400, WIN2, AT5G10740, AT5G24940, AT5G53140
  Rattus norvegicus (rat): Ppm1l
  Danio rerio (zebrafish): ppm1la, ppm1lb

Cross-references
  GO: 0004722

References
  Saito J et al. Regulation of apoptosis signal-regulating kinase 1 by protein phosphatase 2Cepsilon. Biochem J 405:591-6 (2007) doi:10.1042/BJ20070231
